Organism: Yersinia pseudotuberculosis serotype IB (strain PB1/+)

Sub-pathway: D-glyceraldehyde 3-phosphate and glycerone phosphate from D-glucose
Step 2 of 4: Glucose-6-phosphate isomerase, gene pgi (YPTS_3835), UniProt B2K4Y6, EC 5.3.1.9
  alpha-D-glucose 6-phosphate = beta-D-fructose 6-phosphate [RHEA:11816]
  Location: Cytoplasm
  Function: Catalyzes the reversible isomerization of glucose-6-phosphate to fructose-6-phosphate.
  Evidence for the pathway: by sequence model
Step 3 of 4: ATP-dependent 6-phosphofructokinase, gene pfkA (YPTS_0077), UniProt B2JZA3, EC 2.7.1.11
  beta-D-fructose 6-phosphate + ATP = beta-D-fructose 1,6-bisphosphate + ADP + H(+) [RHEA:16109]
  Cofactors: Mg(2+)
  Regulation: Allosterically activated by ADP and other diphosphonucleosides, and allosterically inhibited by phosphoenolpyruvate.
  Location: Cytoplasm
  Function: Catalyzes the phosphorylation of D-fructose 6-phosphate to fructose 1,6-bisphosphate by ATP, the first committing step of glycolysis.
  Evidence for the pathway: by sequence model

Sub-pathway: D-glyceraldehyde 3-phosphate from glycerone phosphate
Step 1 of 1: Triosephosphate isomerase, gene tpiA (YPTS_0085), UniProt B2JZB1, EC 5.3.1.1
  D-glyceraldehyde 3-phosphate = dihydroxyacetone phosphate [RHEA:18585]
  Location: Cytoplasm
  Function: Involved in the gluconeogenesis. Catalyzes stereospecifically the conversion of dihydroxyacetone phosphate (DHAP) to D-glyceraldehyde-3-phosphate (G3P).
  Evidence for the pathway: by sequence model

Sub-pathway: pyruvate from D-glyceraldehyde 3-phosphate
Step 2 of 5: Phosphoglycerate kinase, gene pgk (YPTS_3328), UniProt B2K0S0, EC 2.7.2.3
  (2R)-3-phosphoglycerate + ATP = (2R)-3-phospho-glyceroyl phosphate + ADP [RHEA:14801]
  Location: Cytoplasm
  Evidence for the pathway: by sequence model
Step 3 of 5: 2,3-bisphosphoglycerate-dependent phosphoglycerate mutase, gene gpmA (YPTS_1244), UniProt B2K8R3, EC 5.4.2.11
  (2R)-2-phosphoglycerate = (2R)-3-phosphoglycerate [RHEA:15901]
  Evidence for the pathway: by sequence model
Step 3 of 5: Probable phosphoglycerate mutase GpmB, gene gpmB (YPTS_0620), UniProt B2K3K5, EC 5.4.2.-
  (2R)-2-phosphoglycerate = (2R)-3-phosphoglycerate [RHEA:15901]
  Evidence for the pathway: by sequence model
Step 4 of 5: Enolase, gene eno (YPTS_0788), UniProt B2K561, EC 4.2.1.11
  (2R)-2-phosphoglycerate = phosphoenolpyruvate + H2O [RHEA:10164]
  Cofactors: Mg(2+)
  Location: Cytoplasm. Secreted. Cell surface
  Function: Catalyzes the reversible conversion of 2-phosphoglycerate (2-PG) into phosphoenolpyruvate (PEP). It is essential for the degradation of carbohydrates via glycolysis.
  Evidence for the pathway: by sequence model

Pathway: glycolysis (carbohydrate degradation) in Yersinia pseudotuberculosis serotype IB (strain PB1/+).
